Pathway figure: Inpatient and outpatient care pathway of the Social Pediatrics Unit
Paper: Social Pediatrics Unit: Interdisciplinary and intersectoral care model for patients who are victims of child abuse. Angela García Cifuentes, et al. Colomb Med (Cali). 2025 Jun 30;56(2). PMC12577731, F5
